A compound

Properties
* Formula: C12H12N2
* Exact mass: 184.1
* Mol weight: 184.2371

Name of this compound: 2,4'-Diphenyldiamine
KEGG compound C19411
Also called: 2,4'-Diaminobiphenyl

Cross-references
* CAS: 492-17-1
* PubChem: 124490083
* ChEBI: 82459
